RNF169 (Homo sapiens): relations recorded in Comparative Toxicogenomics Database

RNF169 is affected by FR900359 [PMID 37730182]; N(alpha)-methyl-L-tryptophan [PMID 31054353]; Resveratrol [PMID 23557933]; benzo[a]pyrene [PMID 27901495]; benzo[a]pyrene diol epoxide I [PMID 26238291]; butanal [PMID 26079696]; caffeine [PMID 35688186]; cisplatin [PMID 27594783]; doxorubicin [PMID 29803840]; iron dichloride [PMID 35984750]; leflunomide [PMID 28988120]; pentanal [PMID 26079696]; potassium dichromate [PMID 23718831]; sunitinib [PMID 31533062]; valproic acid [PMID 23179753, 25192806, 25979313, 28001369].